Organism: Klebsiella oxytoca

Member: Glucose-6-phosphate isomerase, gene pgi, UniProt P77877, EC 5.3.1.9
  alpha-D-glucose 6-phosphate = beta-D-fructose 6-phosphate [RHEA:11816]
  Location: Cytoplasm
  Function: Catalyzes the reversible isomerization of glucose-6-phosphate to fructose-6-phosphate.
  Evidence for the pathway: by sequence model

Pathway: gluconeogenesis (carbohydrate biosynthesis) in Klebsiella oxytoca.
